Pathway figure: Intracellular signaling cascades activated by BDNF-stimulated autophosphorylation of TrkB receptors may affect prominent pathways responsible for elevations of intracellular Ca2+ levels in neurons
Paper: TRPC Channels as Novel Effectors of BDNF Signaling: Potential Implications for Rett Syndrome. Michelle D. Amaral, et al. Pharmacol Ther. ;113(2):394-409. PMC1862519, Figure 1
Text mining of the figure suggests these Homo sapiens genes: BDNF, GAB1, GRB2, PI3, SHE, AKT1

Caption: Intracellular signaling cascades activated by BDNF-stimulated autophosphorylation of TrkB receptors may affect prominent pathways responsible for elevations of intracellular Ca2+ levels in neurons. Activation of the PLC-γ/IP3signaling pathway leads to Ca2+ mobilization from IP3-sensitive intracellular stores. In addition, NMDA receptors and voltage-gated Ca2+ channels could be directly phosphorylated by activated TrkB receptors or indirectly through the Ras-MAPK/ERK or PI3-K pathways. Combined, these covalent modifications potentially enhance Ca2+ signals within spines and dendrites.
